Glutathione metabolism in Saccharomyces cerevisiae S288C
Subsystem of OptFlux repository model iTO977, a genome-scale metabolic model of Saccharomyces cerevisiae S288C. It holds 7 reactions and 10 genes.

- ATP_C10H16N5O13P3 + 5-oxoproline ⇌ L-glutamate_C5H9NO4 + phosphate_H3O4P in the cytoplasm. 5-oxo-L-proline amidohydrolase (ATP-hydrolysing) (EC 3.5.2.9), encoded by OXP1.
- L-glutamate_C5H9NO4 + L-cysteine_C3H7NO2S + ATP_C10H16N5O13P3 → phosphate_H3O4P + gamma-L-glutamyl-L-cysteine_C8H14N2O5S + ADP_C10H15N5O10P2 in the cytoplasm. Glutamate--cysteine ligase (EC 6.3.2.2), encoded by GSH1.
- glycine_C2H5NO2 + gamma-L-glutamyl-L-cysteine_C8H14N2O5S + ATP_C10H16N5O13P3 → glutathione_C10H17N3O6S + phosphate_H3O4P + ADP_C10H15N5O10P2 in the cytoplasm. Glutathione synthetase (EC 6.3.2.3), encoded by GSH2.
- glutathione_C10H17N3O6S + L-alanine_C3H7NO2 → R-S-alanylglycine_C5H9N2O3SR + L-cysteinylglycine_C5H10N2O3S in the cytoplasm. Gamma-glutamyltransferase (EC 2.3.2.2), encoded by ECM38.
- L-cysteinylglycine_C5H10N2O3S ⇌ L-cysteine_C3H7NO2S + glycine_C2H5NO2 in the cytoplasm. L-cysteinylglycine dipeptidase, encoded by AAP1 or APE2.
- 2 glutathione_C10H17N3O6S + hydrogen peroxide_H2O2 ⇌ oxidized glutathione_C20H32N6O12S2 in the cytoplasm. Glutathione peroxidase 1 (EC 1.11.1.9), encoded by (GPX2 or HYR1) or GPX1.
- oxidized glutathione_C20H32N6O12S2 + NADPH_C21H30N7O17P3 → 2 glutathione_C10H17N3O6S + NADP(+)_C21H28N7O17P3 in the cytoplasm. Glutathione reductase (EC 1.8.1.7), encoded by GLR1.